HIF1A (hypoxia inducible factor 1, alpha subunit (basic helix-loop-helix transcription factor))
Signalling relations curated in SPIKE. Organism: Homo sapiens.

Member of: HIF1A/ARNT (complex); HIF alpha (family); HIF1A-PARP1 (complex); HIF-1 (complex)
Upstream: HSP90 activates (+) HIF1A by physical interaction [Isaacs 2002, PMID 12052835]
Upstream: ERK activates (+) HIF1A by phosphorylation [Mottet 2003, PMID 12447987]
Upstream: VHL-ELONGIN-B-C inhibits (-) HIF1A by ubiquitination [Kamura 2000, PMID 10973499]
Upstream: EGLN1 inhibits (-) HIF1A. Hydroxylation leading to protepsomal degrada6tion [Berra 2006, PMID 16391536]
Upstream: EGLN3 inhibits (-) HIF1A [Berra 2006, PMID 16391536]
Upstream: EGLN2 inhibits (-) HIF1A. Hydroxylation and later degradation by the proteosome [Berra 2006, PMID 16391536]
Upstream: VHL inhibits (-) HIF1A by physical interaction [Berra 2006, PMID 16391536]
Upstream: PARP1 activates (+) HIF1A by physical interaction [Elser 2008, PMID 18314489]
Upstream: COPS5 activates (+) HIF1A by physical interaction [Wei 2008, PMID 18926707]
Upstream: RB1 activates (+) HIF1A by physical interaction [Budde 2005, PMID 15674338]
Upstream: HIF1AN inhibits (-) the regulation of HIF-1 by CREBBP by hydroxylation, acting on HIF1A [Kim 2003, PMID 12573436]
Upstream: HIF1AN inhibits (-) the regulation of HIF by CREBBP by hydroxylation, acting on HIF1A [Kim 2003, PMID 12573436]
Upstream: MAPK3 activates (+) HIF1A by phosphorylation [Richard 1999, PMID 10551817]
Upstream: MAPK1 activates (+) HIF1A by phosphorylation [Richard 1999, PMID 10551817]
Downstream: HIF1A activates (+) TP53 by physical interaction [Hubert 2006, PMID 16882692]
Downstream: HIF1A activates (+) BNIP3 by transcription regulation [Burton 2009, PMID 19136941] [Sowter 2001, PMID 11559532]
Interacts with: HSP90AB1 [PMID 18538669]; HSP90AA1 (IP) [PMID 16189514, 18538669]; NAA10 (IP) [PMID 16288748, 16638120]; KAT2B (Y2H) [PMID 16543236, 17145710]; MAFK [PMID 18538669]; HDAC1 (IP) [PMID 16511565]; VHL (Y2H) [PMID 16511565, 17145710]; APEX1 (IP) [PMID 16189514]; PSMB5 (IP) [PMID 15527772]; PSMA7 [PMID 11389899]; PSMC3 (IP) [PMID 16713569]; RB1 (IP) [PMID 15674338]; UBXN7 (IP) [PMID 18775313]; PER1 (IP) [PMID 16189514]; HIF1AN (IP) [PMID 12446723, 16189514, 19071119]; BMAL1 [PMID 9576906]; SSX4B (Y2H) [PMID 16189514]; MTA1 [PMID 16511565]; FOXO3 [PMID 18268343]; HDAC4 [PMID 19071119]; SP1 (IP) [PMID 17024177]; SEPTIN9 (Y2H) [PMID 17145710]; COPS3 (IP) [PMID 16189514]; CSNK2A1 [PMID 17382325]; TSGA10 [PMID 16777103]
Interacts with: HDAC5 [PMID 19071119]; EGLN1 [PMID 15474027]; EGLN2 [PMID 15474027]; TP53 (IP) [PMID 16713569]; SSX4 (IP) [PMID 16189514]; CREBBP [PMID 17382325]; EGLN3 (Y2H) [PMID 15474027, 17145710]; FAF2 (IP) [PMID 18775313]; MAFG [PMID 18538669]; EP300 (Y2H) [PMID 11823643, 17145710, 17382325]; RWDD3 (IP) [PMID 17956732]; AR (IP) [PMID 17426252]